# POLL
Type: protein
Organism: Homo sapiens
Identifier: Q9UGP5
Protein name: DNA polymerase lambda

Curated causal relations that act on it:
ATM (Serine-protein kinase ATM) up-regulates the activity of POLL by phosphorylation at Thr204 (EASDGEEtQVSAADL).
  Evidence (PMID 28109743; Homo sapiens, HEK-293 cell; done): We show that Polλ is efficiently phosphorylated by DNA-PKcs in vitro and predominantly by ATM after DSB induction with ionizing radiation (IR) in vivo. We identify threonine 204 (T204) as a main target for ATM/DNA-PKcs phosphorylation on human Polλ, and establish that its phosphorylation may facilitate the repair of a subset of IR-induced DSBs and the efficient Polλ-mediated gap-filling during NHEJ.
  Evidence (PMID 28109743; Homo sapiens, HEK-293 cell; done): We identify threonine 204 (T204) as a main target for ATM/DNA-PKcs phosphorylation on human Polλ, and establish that its phosphorylation may facilitate the repair of a subset of IR-induced DSBs and the efficient Polλ-mediated gap-filling during NHEJ.

CDK2 (Cyclin-dependent kinase 2) stabilizes POLL by phosphorylation at Thr553 (GPGRVLPtPTEKDVF).
  Evidence (PMID 18688254; Homo sapiens, HEK-293T cell): Phosphorylation of DNA polymerase λ is required to maintain its stability. Recently, we identified Pol lambda as an interaction partner of cyclin-dependent kinase 2 (CDK2) that is central to the cell cycle G1/S transition and S-phase progression. Experiments with phosphorylation-defective mutants suggest that phosphorylation of Thr 553 is important for maintaining Pol lambda stability, as it is targeted to the proteasomal degradation pathway through ubiquitination unless this residue is phosphorylated.

CDK2 (Cyclin-dependent kinase 2) up-regulates the activity of POLL by phosphorylation.
  Evidence (PMID 16174846; Homo sapiens): Additional observations of Cdk2 localization at the telomeric ends of chromosome from leptotene to diplotene stage of meiosis could support a role of Pol lambda by its terminal transferase activity in germ cells. DNA polymerase lambda is phosphorylated by the Cdk2 and cyclin E, Cdk2 and cyclin A and Cdk1 and cyclin A complexes in vitro.

CyclinA2/CDK2 (complex: CCNA2, CDK2) stabilizes POLL by phosphorylation at Thr553 (GPGRVLPtPTEKDVF).
  Evidence (PMID 18688254; Homo sapiens, HEK-293 cell): Pol λ phosphorylation prevents degradation. Recently, we identified Pol λ as an interaction partner of cyclin-dependent kinase 2 (CDK2) that is central to the cell cycle G1/S transition and S-phase progression. This interaction leads to in vitro phosphorylation of Pol λ, and its in vivo phosphorylation pattern during cell cycle progression mimics the modulation of CDK2/cyclin A. Experiments with phosphorylation-defective mutants suggest that phosphorylation of Thr 553 is important for maintaining Pol λ stability,

PRKDC (DNA-dependent protein kinase catalytic subunit) up-regulates the activity of POLL by phosphorylation at Thr204 (EASDGEEtQVSAADL).
  Evidence (PMID 28109743; Homo sapiens, HEK-293 cell; done): We show that Polλ is efficiently phosphorylated by DNA-PKcs in vitro and predominantly by ATM after DSB induction with ionizing radiation (IR) in vivo. We identify threonine 204 (T204) as a main target for ATM/DNA-PKcs phosphorylation on human Polλ, and establish that its phosphorylation may facilitate the repair of a subset of IR-induced DSBs and the efficient Polλ-mediated gap-filling during NHEJ.

HUWE1 (E3 ubiquitin-protein ligase HUWE1) destabilizes POLL by polyubiquitination at Lys273 (AYSVQGDkWRALGYA), Lys27 (ASSKVLAkIPRREEG).
  Evidence (PMID 22203964; Homo sapiens, HeLa cell): We found that Pol λ can be ubiquitinated by the E3 ligase Mule in vitro and in vivo and that this interaction is functionally connected to the phosphorylation-dependent stabilization of Pol λ by Cdk2/cyclinA.
  Evidence (PMID 22203964; Homo sapiens, HeLa cell): Identification of Mule as an E3 ubiquitin ligase regulating cellular protein levels of DNA polymerase λ.Here, we show that the E3 ligase Mule mediates the degradation of Pol λ and that the control of Pol λ levels by Mule has functional consequences for the ability of mammalian cells to deal with 8-oxo-G lesions.